Pathway figure: Integrative pathway enrichment analysis showing the interaction between predicted and experimental targets
Paper: Deciphering the Pharmacological Mechanism of the Herb Radix Ophiopogonis in the Treatment of Nasopharyngeal Carcinoma by Integrating iTRAQ-Coupled 2-D LC-MS/MS Analysis and Network Investigation. Xuesong Feng, et al. Front Pharmacol. 2019;10:253. PMC6431671, FIGURE 7
Candidate Homo sapiens genes, from OCR of the figure and alias matching: ITIH2, HP, LSM6, ADCY1, VEGFA, ITIH4, CREB1, SERPING1, EEF2, APOA1, CTNNB1, A2M, TP53, AKT1, ORM1, APOB, SMAD4, HSPA8, ABL1, SERPINC1, SERPINA1, HRG

Caption: Integrative pathway enrichment analysis showing the interaction between predicted and experimental targets. Edges: interactions between predicted and experimental targets involved in their pathways; pink round nodes: major RO-NPC predicted targets; green round nodes: experimental targets of NPC; blue hexagonal nodes: the main pathways from enrichment analysis of major targets. The size of nodes indicates the strength of interactions, indicating the relative importance of VEGFA, TP53, and HSPA8. The bigger blue hexagonal nodes show PI3K-AKT signaling pathway, Wnt signaling pathway, and cAMP signaling pathway were strongly connected pathways.
